Increased , Fatty acid synthesis and transport
Key event 2441, AOP-Wiki

Level of organisation: Tissue
Upstream events: Activation of PPARγ
Downstream events: Increase, lipid accumulation

Part of:
- Binding and activation of AhR/PPARγ lead to lipid metabolism disorders (AOP 646, as key event)